Relations of Homo sapiens RRP7BP in Comparative Toxicogenomics Database, through Pathway Commons

RRP7BP is affected by Lactic Acid [PMID 30851411]; aflatoxin B1 [PMID 30157460]; all-trans-retinoic acid [PMID 23724009]; benzo[a]pyrene [PMID 21871943]; butanal [PMID 26079696]; chloropicrin [PMID 26352163]; cobalt dichloride [PMID 19320972]; cylindrospermopsin [PMID 24921660]; dicrotophos [PMID 28302478]; sunitinib [PMID 31533062].